EC 3.5.1.18: succinyl-diaminopimelate desuccinylase (BRENDA) (part 1 of 2)
Reaction: N-succinyl-LL-2,6-diaminoheptanedioate + H2O = succinate + LL-2,6-Diaminoheptanedioate
Class: Hydrolases > Acting on carbon-nitrogen bonds, other than peptide bonds > In linear amides
Synonyms: N-succinyl-L-alpha,epsilon-diaminopimelic acid deacylase, succinyldiaminopimelate desuccinylase, sDap desuccinylase, SDAP, dapE-encoded N-succinyl-LL-diaminopimelic acid desuccinylase, DapE, succinyl-diaminopimelate desuccinylase, N-succinyl-L,L-diaminopimelic acid desuccinylase, Cgl1109, S-DAP deacylase, Rv1202, HiDapE
BRENDA pathways: lysine metabolism
KEGG pathways: Lysine biosynthesis; Microbial metabolism in diverse environments
MetaCyc pathways: L-lysine biosynthesis I

Boyen, A.; Charlier, D.; Charlier, J.; Sakanyan, V.; Mett, I.; Glansdorff, N. Acetylornithine deacetylase, succinyldiaminopimelate desuccinylase and carboxypeptidase G2 are evolutionarily related (1992), Gene, 116, 1-6.
Organisms: Escherichia coli
Natural substrates and products: acetylornithine deacetylase, succinyldiaminopimelate desuccinylase and carboxypeptidase G2 are evolutionarily related

Kindler, S.H.; Gilvarg, C. N-succinyl-L-alpha, epsilon-diaminopimelic acid deacylase (1960), J. Biol. Chem., 235, 3552-3535.
Organisms: Alcaligenes faecalis, Azotobacter vinelandii, Cereibacter sphaeroides, Micrococcus luteus, Bacillus cereus, Bacillus cereus No.48292, Corynebacterium diphtheriae, Corynebacterium diphtheriae P.W.8, Escherichia coli, Escherichia coli M-26-26
Protein: No.48292 [Bacillus cereus, Bacillus cereus No.48292]; P.W.8 [Corynebacterium diphtheriae, Corynebacterium diphtheriae P.W.8]; M-26-26; wild type ATCC 9637 [Escherichia coli]; M-26-26 [Escherichia coli M-26-26]
Substrates and products: N-succinyl-LL-2,6-diaminoheptanedioate + H2O -> succinate + LL-2,6-diaminoheptanedioate [Alcaligenes faecalis, Escherichia coli, Cereibacter sphaeroides, Bacillus cereus, Micrococcus luteus, Azotobacter vinelandii, Corynebacterium diphtheriae, Escherichia coli M-26-26, Bacillus cereus No.48292, Corynebacterium diphtheriae P.W.8]
Metals and ions: Al3+ (required) [Escherichia coli]; Co2+ (required and most active as a cofactor) [Escherichia coli]; Fe3+ (required) [Escherichia coli]; Mg2+ (required) [Escherichia coli]; Mn2+ (required) [Escherichia coli]; Ni2+ (required) [Escherichia coli]; Zn2+ (required) [Escherichia coli]
KM: 1.3 mM for N-succinyl-LL-2,6-diaminoheptanedioate (37°C, pH 8.1) [Escherichia coli]; 1.5 mM for N-succinyl-LL-2,6-diaminoheptanedioate (37°C, pH 8.1, in the presence of Co2+) [Escherichia coli]
pH optimum: 8 [Escherichia coli]
pH range: 6-9 (pH 6: 60%, pH 9: 65% of maximal activity) [Escherichia coli]
Purification: partial [Escherichia coli]

Born, T.L.; Zheng, R.; Blanchard, J.S. Hydrolysis of N-succinyl-L,L-diaminopimelic acid by Haemophilus influenzae dapE-encoded desuccinylase: metal activation, solvent isotope effects, and kinetic mechanism (1998), Biochemistry, 37, 10478-10487.
Organisms: Haemophilus influenzae, Haemophilus influenzae RD
Protein: RD [Haemophilus influenzae, Haemophilus influenzae RD]
Natural substrates and products: kinetic mechanism [Haemophilus influenzae, Haemophilus influenzae RD]
Substrates and products: N-succinyl-DL-2,6-diaminoheptanedioate + H2O -> succinate + LL-2,6-diaminoheptanedioate [Haemophilus influenzae, Haemophilus influenzae RD]; N-succinyl-LL-2,6-diaminoheptanedioate + H2O -> succinate + LL-2,6-diaminoheptanedioate [Haemophilus influenzae, Haemophilus influenzae RD]
Metals and ions: Co2+ [Haemophilus influenzae]; Zn2+ (required) [Haemophilus influenzae]
Inhibitors (-): D,L-diaminopimelic acid (competitive) [Haemophilus influenzae]; EDTA (complete) [Haemophilus influenzae]; L,L-diaminopimelic acid (competitive) [Haemophilus influenzae]
KM: 1.3 mM for N-succinyl-LL-2,6-diaminoheptanedioate (in the presence of Zn2+) [Haemophilus influenzae]; 1.6 mM for N-succinyl-LL-2,6-diaminoheptanedioate (in the presence of Co2+) [Haemophilus influenzae]; 3.2 mM for N-succinyl-DL-2,6-diaminoheptanedioate (in the presence of Zn2+) [Haemophilus influenzae]; 4.7 mM for N-succinyl-LL-2,6-diaminoheptanedioate (in the presence of Co2+) [Haemophilus influenzae]
kcat: 0.0555 s-1 for N-succinyl-LL-2,6-diaminoheptanedioate (in the presence of zinc) [Haemophilus influenzae]
Subunits: monomer (1 * 41350, electrospray mass spectroscopy) [Haemophilus influenzae]
Molecular weight: 41350 Da (1 * 41350, electrospray mass spectroscopy) [Haemophilus influenzae]
Cloning: expression in Escherichia coli [Haemophilus influenzae]

Born, T.L.; Blanchard, J.S. Structure/function studies on enzymes in the diaminopimelate pathway of bacterial cell wall biosynthesis (1999), Curr. Opin. Chem. Biol., 3, 607-613.
Organisms: Haemophilus influenzae
Natural substrates and products: structure/function studies on enzymes in the diaminopimelate pathway of bacterial cell wall biosynthesis
Substrates and products: N-succinyl-LL-2,6-diaminoheptanedioate + H2O -> succinate + LL-2,6-diaminoheptanedioate

Bienvenue, D.L.; Gilner, D.M.; Davis, R.S.; Bennett, B.; Holz, R.C. Substrate specificity, metal binding properties, and spectroscopic characterization of the DapE-encoded N-succinyl-L,L-diaminopimelic acid desuccinylase from Haemophilus influenzae (2003), Biochemistry, 42, 10756-10763.
Organisms: Haemophilus influenzae
Substrates and products: (2S,6S)-2-amino-6-[(3-carboxypropanoyl)amino]heptane-dioic acid -> ? (high stereospecificity)
Metals and ions: Cd2+ (65% of activity with Zn2+); Co2+ (125% of activity with Zn2+); Mn2+ (20% of activity with Zn2+); Zn2+ (100% of activity)
KM: 0.26 mM for (2S,6S)-2-amino-6-[(3-carboxypropanoyl)amino]heptane-dioic acid (pH 7.5, 30°C, ZnCo-loaded enzyme); 0.73 mM for (2S,6S)-2-amino-6-[(3-carboxypropanoyl)amino]heptane-dioic acid (pH 7.5, 30°C, Zn-loaded enzyme); 0.73 mM for (2S,6S)-2-amino-6-[(3-carboxypropanoyl)amino]heptane-dioic acid (pH 7.5, 30°C, ZnZn-loaded enzyme); 0.74 mM for (2S,6S)-2-amino-6-[(3-carboxypropanoyl)amino]heptane-dioic acid (pH 7.5, 30°C, CoZn-loaded enzyme); 0.99 mM for (2S,6S)-2-amino-6-[(3-carboxypropanoyl)amino]heptane-dioic acid (pH 7.5, 30°C, Co-loaded enzyme); 0.99 mM for (2S,6S)-2-amino-6-[(3-carboxypropanoyl)amino]heptane-dioic acid (pH 7.5, 30°C, CoCo-loaded enzyme)

Davis, R.; Bienvenue, D.; Swierczek, S.I.; Gilner, D.M.; Rajagopal, L.; Bennett, B.; Holz, R.C. Kinetic and spectroscopic characterization of the E134A- and E134D-altered dapE-encoded N-succinyl-L,L-diaminopimelic acid desuccinylase from Haemophilus influenzae (2006), J. Biol. Inorg. Chem., 11, 206-216.
Organisms: Haemophilus influenzae
Substrates and products: N-succinyl-LL-diaminopimelate + H2O -> ?; N-succinyl-LL-diaminopimelic acid + H2O -> ?
KM: 0.65 mM for N-succinyl-LL-diaminopimelate (mutant enzyme E134D at pH 7.5); 0.73 mM for N-succinyl-LL-diaminopimelate (wild type enzyme at pH 7.5)
kcat: 0.13 s-1 for N-succinyl-LL-diaminopimelate (mutant enzyme E134D at pH 7.5); 140 s-1 for N-succinyl-LL-diaminopimelate (wild type enzyme at pH 7.5)
Specific activity: 0.17 µmol/min/mg (mutant enzyme E134D at pH 7.5); 180 µmol/min/mg (wild type enzyme at pH 7.5)
Variants: E134A (Glu134 replaced by alanine); E134D (Glu134 replaced by aspartate)
Molecular weight: 41500 Da (SDS-PAGE)
pH optimum: 7.5-8.5
pH range: 6-9 (activity below pH 6.0 was not observed)
pH stability: 6-9 (activity below pH 6.0 was not observed)
Cloning: expressed in Escherichia coli
Purification: fast-flow Q-sepharose anionexchange column chromatography
Names used: DapE; dapE-encoded N-succinyl-LL-diaminopimelic acid desuccinylase

Dea-Ayuela, M.A.; Rama-Iniguez, S.; Bolas-Fernandez, F. Proteomic analysis of antigens from Leishmania infantum promastigotes (2006), Proteomics, 6, 4187-4194.
Organisms: Leishmania infantum
Application: drug development (protein may be potential target for developing a vaccine against Leishmania infantum)
Names used: succinyl-diaminopimelate desuccinylase

Gillner, D.; Armoush, N.; Holz, R.C.; Becker, D.P. Inhibitors of bacterial N-succinyl-L,L-diaminopimelic acid desuccinylase (DapE) and demonstration of in vitro antimicrobial activity (2009), Bioorg. Med. Chem. Lett., 19, 6350-6352.
Organisms: Haemophilus influenzae
Protein: gene dapE
Natural substrates and products: N-succinyl LL-diaminopimelic acid + H2O -> succinate + LL-2,6-diaminoheptanedioate
Metals and ions: Zn2+ (the enzyme requires two Zn2+ ions. Each of the Zn(II) ions adopts a distorted tetrahedral geometry and is coordinated by one imidazole group, H67 for Zn1 and H349 for Zn2, and one carboxylate group, E163 for Zn1 and E135 for Zn2. Both Zn(II) ions are bridged by an additional carboxylate groups of residue D100 on one side and water/hydroxide on the opposite side, forming a (mu-aquo)(mu-carboxylato)dizinc(II) core with one terminal carboxylate and one histidine residue at each metal site)
Inhibitors (-): (2-carboxyethyl)-phosphonic acid (slight inhibition); 2-thiopheneboronic acid (noncompetitive); 3-mercaptobenzoic acid; 4-sulfanylbutanoic acid; aceto-hydroxamic acid (slight inhibition); D-captopril; D-penicillamine (competitive); enalapril (maleate salt, slight inhibition); L-captopril; L-Penicillamine; no or poor inhibition by butylboronic acid, 4-carboxyphenylboronic acid, and 3-carboxyphenylboronic acid; N-(benzyloxycarbonyl)hydroxylamine (slight inhibition); N-phenyl-thiourea (slight inhibition); phenylboronic acid (competitive)
Ki: 0.0018 mM for L-captopril (pH not specified in the publication, temperature not specified in the publication); 0.0046 mM for L-Penicillamine (pH not specified in the publication, temperature not specified in the publication); 0.0569 mM for phenylboronic acid (pH not specified in the publication, temperature not specified in the publication); 0.067 mM for 2-thiopheneboronic acid (pH not specified in the publication, temperature not specified in the publication); 0.8 mM for (2-carboxyethyl)-phosphonic acid (pH not specified in the publication, temperature not specified in the publication)
IC50: 0.0033 mM for L-captopril (pH not specified in the publication, temperature not specified in the publication); 0.01 mM for N-phenyl-thiourea (above, pH not specified in the publication, temperature not specified in the publication); 0.0137 mM for L-Penicillamine (pH not specified in the publication, temperature not specified in the publication); 0.034 mM for 3-mercaptobenzoic acid (pH not specified in the publication, temperature not specified in the publication); 0.042 mM for D-captopril (pH not specified in the publication, temperature not specified in the publication); 0.043 mM for 4-sulfanylbutanoic acid (pH not specified in the publication, temperature not specified in the publication); 0.05 mM for D-penicillamine (pH not specified in the publication, temperature not specified in the publication); 0.092 mM for 2-thiopheneboronic acid (pH not specified in the publication, temperature not specified in the publication); 0.107 mM for phenylboronic acid (pH not specified in the publication, temperature not specified in the publication); 1 mM for enalapril (above, pH not specified in the publication, temperature not specified in the publication); 1 mM for aceto-hydroxamic acid (above, pH not specified in the publication, temperature not specified in the publication); 1 mM for N-(benzyloxycarbonyl)hydroxylamine (above, pH not specified in the publication, temperature not specified in the publication); 1.62 mM for (2-carboxyethyl)-phosphonic acid (pH not specified in the publication, temperature not specified in the publication)
Function: physiological function (DapE is a critical bacterial enzyme for the construction of the bacterial cell wall.)
Names used: DapE; N-succinyl-L,L-diaminopimelic acid desuccinylase

Gillner, D.; Bienvenue, D.; Nocek, B.; Joachimiak, A.; Zachary, V.; Bennett, B.; Holz, R. The dapE-encoded N-succinyl-L,L-diaminopimelic acid desuccinylase from Haemophilus influenzae contains two active-site histidine residues (2009), J. Biol. Inorg. Chem., 14, 1-10.
Organisms: Haemophilus influenzae
Protein: gene dapE
Substrates and products: N-succinyl-LL-2,6-diaminopimelic acid + H2O -> succinate + LL-2,6-diaminoheptanedioate
Metals and ions: Co2+ (can substitute for Zn2+); Zn2+ (modelling of binding structure, overview)
KM: 0.73 mM for N-succinyl-LL-2,6-diaminopimelic acid (pH 7.5, 30°C, wild-type enzyme); 1.4 mM for N-succinyl-LL-2,6-diaminopimelic acid (pH 7.5, 30°C, mutant H67A)
kcat: 1.5 s-1 for N-succinyl-LL-2,6-diaminopimelic acid (pH 7.5, 30°C, mutant H67A); 140 s-1 for N-succinyl-LL-2,6-diaminopimelic acid (pH 7.5, 30°C, wild-type enzyme)
kcat/KM: 1.1 mM-1 s-1 for N-succinyl-LL-2,6-diaminopimelic acid (pH 7.5, 30°C, mutant H67A); 204 mM-1 s-1 for N-succinyl-LL-2,6-diaminopimelic acid (pH 7.5, 30°C, wild-type enzyme)
Function: metabolism (DapE is involved in the meso-diaminopimelate (mDAP)/lysine biosynthetic pathway)
Variants: H349A (site-directed mutagenesis, inactive mutant); H67A (site-directed mutagenesis, the mutant shows 180fold decreased activity compred to the wild-type enzyme. Approximately 70% of the maximal catalytic activity is recovered after the addition of 1 equiv of Zn2+)
Subunits: three-dimensional homology structure of the DapE, based on the crystal structure of the DapE from Neisseria meningitidis as template and and superimposed on the structure of the aminopeptidase from Aeromonas proteolytica, overview
pH optimum: 7.5 (assay at)
Temperature optimum: 30 °C (assay at)
Cloning: gene dapE, expression of wild-type enzyme and mutants in Escherichia coli BL21, subcloning in Escherichia coli JM109
Purification: recombinant wild-type enzyme and mutants from Escherichia coli BL21
Names used: DapE; N-succinyl-L,L-diaminopimelic acid desuccinylase

Nocek, B.P.; Gillner, D.M.; Fan, Y.; Holz, R.C.; Joachimiak, A. Structural basis for catalysis by the mono- and dimetalated forms of the dapE-encoded N-succinyl-L,L-diaminopimelic acid desuccinylase (2010), J. Mol. Biol., 397, 617-626.
Organisms: Haemophilus influenzae
Protein: dapE (P44514) (gene dapE)
Reaction and mechanism: N-succinyl-LL-2,6-diaminoheptanedioate + H2O = succinate + LL-2,6-diaminoheptanedioate (structure-activity relationship and catalytic mechanism of peptide bond cleavage by DapE enzymes, overview. The catalytic domain is composed of residues 1-179 and 293-376)
Natural substrates and products: N-succinyl LL-diaminopimelic acid + H2O -> succinate + LL-2,6-diaminoheptanedioate
Metals and ions: sulfate (in one of the monomers of the ZnZn_DapE structure, both of these residues form a charged dipole interaction with a sulfate ion, a possible mimic of the carboxylic group of the substrate); Zn2+ (required for activity, DapE has one or two zinc ions bound in the active site, the two forms show different activity, structures of monometalated and dimetalated forms, overview)
Inhibitors (-): design of structure-based, catalytic inhibitors, overview
KM: 730 mM for N-succinyl LL-diaminopimelic acid (pH not specified in the publication, temperature not specified in the publication)
kcat: 140 s-1 for N-succinyl LL-diaminopimelic acid (pH not specified in the publication, temperature not specified in the publication)
Function: metabolism (DapE is involved in the meso-diaminopimelate, mDAP/lysine biosynthetic pathway); physiological function (DapE is essential for cell growth and proliferation)
Subunits: dimer (2 * 41500, SDS-PAGE); the core of the catalytic domain consists of an eight-stranded twisted beta-sheet that is sandwiched between seven alpha-helices, active site structure and structure-activity relationship, overview
Molecular weight: 41500 Da (2 * 41500, SDS-PAGE); 83000 Da (about)
Crystal structure: ultrapure recombinant DapE with one and two zinc ions bound in the active site, respectively, at 16°C, by vapor diffusion in hanging drops containing 1 ml of precipitant solution containing 1 M ammonium sulfate, 0.2 M NaCl, and 0.1 M Na acetate, pH 4.4, and 0.001 ml of 13 mg/ml of DapE with three equivalents of zinc, 2 weeks, X-ray diffraction structure determination and analysis at 2.0-2.3 A resolution
Application: drug development (development of antimicrobial agents that target DapE)
Names used: DapE; N-succinyl-L,L-diaminopimelic acid desuccinylase

Brunger, A.T.; Das, D.; Deacon, A.M.; Grant, J.; Terwilliger, T.C.; Read, R.J.; Adams, P.D.; Levitt, M.; Schroeder, G.F. Application of DEN refinement and automated model building to a difficult case of molecular-replacement phasing: the structure of a putative succinyl-diaminopimelate desuccinylase from Corynebacterium glutamicum (2012), Acta Crystallogr. Sect. D, 68, 391-403.
Organisms: Corynebacterium glutamicum, Corynebacterium glutamicum DSM 20300
Protein: dapE (Q59284) [Corynebacterium glutamicum, Corynebacterium glutamicum DSM 20300]
Natural substrates and products: N-succinyl-LL-2,6-diaminoheptanedioate + H2O -> succinate + LL-2,6-diaminoheptanedioate [Corynebacterium glutamicum, Corynebacterium glutamicum DSM 20300]
Crystal structure: sitting nanodroplet vapor diffusion method, using 6 mM ZnCl2, 43.1% (w/v) polyethylene glycol 400, 0.2 M sodium chloride, 0.1 M sodium/potassium phosphate pH 6.4, at 20°C [Corynebacterium glutamicum]
Names used: Cgl1109 [Corynebacterium glutamicum]; succinyl-diaminopimelate desuccinylase [Corynebacterium glutamicum]

Uda, N.R.; Creus, M. Selectivity of inhibition of N-succinyl-L,L-diaminopimelic acid desuccinylase in bacteria: the product of dapE-gene is not the target of L-captopril antimicrobial activity (2011), Bioinorg. Chem. Appl., 2011, 306465.
Organisms: Salmonella enterica
Natural substrates and products: N-succinyl-LL-2,6-diaminoheptanedioate + H2O -> succinate + LL-2,6-diaminoheptanedioate (i.e. N-succinyl-L,L-diaminopimelic acid)
Metals and ions: Zn2+ (the enzyme possesses a catalytic domain with a di-zinc active site)
Inhibitors (-): L-captopril (low-micromolar inhibitor, DapE is not the main target of L-captopril inhibition)
Ki: 0.0018 mM for L-captopril (pH and temperature not specified in the publication)
IC50: 0.0033 mM for L-captopril (pH and temperature not specified in the publication)
Subunits: homodimer (2 * 41600, estimated from amino acid sequence); homodimer (2 * 42000, SD-PAGE)
Molecular weight: 41600 Da (2 * 41600, estimated from amino acid sequence); 42000 Da (2 * 42000, SD-PAGE)
Cloning: expressed in Escherichia coli XL1-Blue cells and in Salmonella enterica strain TN5911
Names used: DapE; N-succinyl-L,L-diaminopimelic acid desuccinylase

Reinhard, L.; Mueller-Dieckmann, J.; Weiss, M.S. Cloning, expression, purification, crystallization and preliminary X-ray diffraction analysis of succinyl-diaminopimelate desuccinylase (Rv1202, DapE) from Mycobacterium tuberculosis (2012), Acta Crystallogr. Sect. F, 68, 1089-1093.
Organisms: Mycobacterium tuberculosis
Protein: dapE (P9WHS9) (gene dapE or Rv1202)
Natural substrates and products: N-succinyl-LL-2,6-diaminoheptanedioate + H2O -> succinate + LL-2,6-diaminoheptanedioate
Function: metabolism (the enzyme catalyzes the seventh reaction step of the succinyl pathway)
Crystal structure: purified recombinant His-tagged enzyme, hanging drop vapour diffusion method, 0.001-0.002 ml of 3-7 mg/ml protein in 50 mM Bis-Tris, pH 6.0, 200 mM NaCl, 0.5 mM TCEP is mixed with 0.001-0.002 ml reservoir solution, containing 5-10% w/v PEG 4000 or PEG 3350, 35-120 mM ammonium sulfate, 100 mM sodium acetate, pH 4.1-4.6, and equilibrated against 0.9 ml reservoir solution, at room temperature, 1 day, method optimization, X-ray diffraction structure determination and analysis at 2.4-2.58 A resolution, two crystal forms
Cloning: gene dape, recombinant expression of His-tagged enzyme in Escherichia coli strain BL21(DE3) chaperone combination 3 (cc3) cells, which co-express the chaperones GroEL and GroES in order to increase the yield of soluble protein expression
Purification: recombinant His-tagged enzyme from Escherichia coli strain BL21(DE3) by nickel affinity chromatography and gel filtration
Names used: DapE; S-DAP deacylase; succinyl-diaminopimelate desuccinylase

Hlavacek, J.; Vitovcova, M.; Sazelova, P.; Picha, J.; Vanek, V.; Budesinsky, M.; Jiracek, J.; Gillner, D.M.; Holz, R.C.; Miksik, I.; Kasicka, V. Mono-N-acyl-2,6-diaminopimelic acid derivatives: analysis by electromigration and spectroscopic methods and examination of enzyme inhibitory activity (2014), Anal. Biochem., 467, 4-13.
Organisms: Haemophilus influenzae
Protein: gene dapE
Natural substrates and products: N-succinyl-LL-2,6-diaminoheptanedioate + H2O -> succinate + LL-2,6-diaminoheptanedioate
Inhibitors (-): 2-amino-6-[(2-methylpropanoyl)amino]heptanedioic acid (slight inhibition); mono-N-acyl derivatives of 2,6-diaminopimelic acid are no effective N-succinyl-L,L-diaminopimelic acid desuccinylase inhibitors, overview. No inhibition by 2-amino-6-(butanoylamino)heptanedioic acid, 2-amino-6-[(2,2-dimethylpropanoyl)amino]heptanedioic acid, 2-amino-6-(pentanoylamino)heptanedioic acid, 2-amino-6-(benzoylamino)heptanedioic acid, 2-amino-6-[(4-carboxybutanoyl)amino]heptanedioic acid, 2-amino-6-[(4-carboxy-3-methylbutanoyl)amino]heptanedioic acid, 2-amino-6-[(4-carboxy-3,3-dimethylbutanoyl)amino]heptanedioic acid, 2-amino-6-[(4-carboxy-2,2,3,3-tetrafluorobutanoyl)amino]heptanedioic acid, 2-amino-6-[[(2E)-4-methoxy-4-oxobut-2-enoyl]amino]heptanedioic acid, 2-amino-6-[(3-ethoxy-3-oxopropanoyl)amino]heptanedioic acid, and 2-amino-6-[[(2R)-4-methoxy-2-methylpent-4-enoyl]amino]heptanedioic acid
IC50: 17 mM for 2-amino-6-[(2-methylpropanoyl)amino]heptanedioic acid (pH 7.5, 25°C)
pH optimum: 7.5 (assay at)
Temperature optimum: 25 °C (assay at)
Names used: DapE

Dutta, D.; Mishra, S. The structural and energetic aspects of substrate binding and the mechanism of action of the DapE-encoded N-succinyl-L,L-diaminopimelic acid desuccinylase (DapE) investigated using a hybrid QM/MM method (2014), Phys. Chem. Chem. Phys., 16, 26348-26358.
Organisms: Haemophilus influenzae
Protein: gene dapE
Reaction and mechanism: N-succinyl-LL-2,6-diaminoheptanedioate + H2O = succinate + LL-2,6-diaminoheptanedioate (the catalytic reaction progresses via a general acid-base hydrolysis mechanism where Glu134 first acts as a Lewis base by activating the catalytic water molecule in the active site, followed by guiding the resulting hydroxyl ion for a nucleophilic attack on the substrate, and finally acts as a Lewis acid by donating a proton to the substrate. Catalytic mechanism and intermediates and transition states, hybrid QM/MM computational method analysis, overview. A conformational change in the side chain of Asp100, which bridges the two Zn centers of the enzyme, is observed which facilitates the enzymatic action by lowering the activation energy and leads to the formation of a different intermediate during the catalytic reaction. The nucleophilic attack is the rate determining step)
Natural substrates and products: N-succinyl-LL-2,6-diaminoheptanedioate + H2O -> succinate + LL-2,6-diaminoheptanedioate
Metals and ions: Zn2+ (di-nuclear Zn2+ enzyme, the side chain of Asp100 bridges the two Zn centers of the enzyme)
Function: metabolism (the enzyme is part of the lysine biosynthetic pathway which is indispensable for bacterial survival); residues Arg178, Thr325, and Asn345 play a role in substrate identification and stabilization of the enzyme active site. The glycine rich loop, Gly322-Ser326, facilitates tight binding of the substrate in the enzyme active site. Computational structure modeling by quantum mechanics/molecular mechanics calculations using the enzyme crystal structure PDB ID 3IC1
Subunits: dimer (the DapE enzyme exists in a dimeric form with each monomer consisting of a catalytic and dimerization domain)
Names used: DapE; N-succinyl-L,L-diaminopimelic acid desuccinylase

Nocek, B.; Starus, A.; Makowska-Grzyska, M.; Gutierrez, B.; Sanchez, S.; Jedrzejczak, R.; Mack, J.C.; Olsen, K.W.; Joachimiak, A.; Holz, R.C. The dimerization domain in DapE enzymes is required for catalysis (2014), PLoS ONE, 9, e93593.
Organisms: Haemophilus influenzae, Vibrio cholerae
Protein: gene dapE [Haemophilus influenzae]; dapE (Q9KQ52) (gene dapE) [Vibrio cholerae]
Natural substrates and products: N-succinyl-LL-2,6-diaminoheptanedioate + H2O -> succinate + LL-2,6-diaminoheptanedioate [Haemophilus influenzae, Vibrio cholerae]
Metals and ions: Zn2+ (required, dinuclear Zn(II)-loaded enzyme, binding structure, overview) [Haemophilus influenzae, Vibrio cholerae]
KM: 0.8 mM for N-succinyl-LL-2,6-diaminoheptanedioate (pH 7.5, 25°C, recombinant wild-type enzyme) [Haemophilus influenzae]; 1.2 mM for N-succinyl-LL-2,6-diaminoheptanedioate (pH 7.5, 25°C, recombinant enzyme) [Vibrio cholerae]; 2.1 mM for N-succinyl-LL-2,6-diaminoheptanedioate (pH 7.5, 25°C, recombinant mutant T325A) [Haemophilus influenzae]; 3 mM for N-succinyl-LL-2,6-diaminoheptanedioate (pH 7.5, 25°C, recombinant mutant T325S) [Haemophilus influenzae]
kcat: 2.9 s-1 for N-succinyl-LL-2,6-diaminoheptanedioate (pH 7.5, 25°C, recombinant mutant T325S) [Haemophilus influenzae]; 4 s-1 for N-succinyl-LL-2,6-diaminoheptanedioate (pH 7.5, 25°C, recombinant mutant T325A) [Haemophilus influenzae]; 80 s-1 for N-succinyl-LL-2,6-diaminoheptanedioate (pH 7.5, 25°C, recombinant enzyme) [Vibrio cholerae]; 114 s-1 for N-succinyl-LL-2,6-diaminoheptanedioate (pH 7.5, 25°C, recombinant enzyme) [Haemophilus influenzae]
Function: evolution (the enzyme is composed of catalytic and dimerization domains, and belongs to the M20 peptidase family) [Haemophilus influenzae, Vibrio cholerae]; structural comparisons of wild-type and inactive monomeric DapE enzymes with other M20 peptidases, active site and zinc binding structure, molecular modeling and dynamics simulations, overview. The dimerization domain in DapE enzymes is required for catalysis. Removal of the dimerization domain increases the flexibility of a conserved active site loop that may provide critical interactions with the substrate [Haemophilus influenzae, Vibrio cholerae]
Variants: construction of dimerization domain deletion mutants, that all show no activity [Haemophilus influenzae, Vibrio cholerae]; T325A (site-directed mutagenesis, the mutant shows highly reduced activity compared to the wild-type enzyme) [Haemophilus influenzae]; T325C (site-directed mutagenesis, inactive mutant) [Haemophilus influenzae]; T325S (site-directed mutagenesis, the mutant shows highly reduced activity compared to the wild-type enzyme) [Haemophilus influenzae]
Subunits: dimer (the enzyme is composed of catalytic and dimerization domains, the dimerization domain in DapE enzymes is required for catalysis) [Haemophilus influenzae, Vibrio cholerae]
Molecular weight: 23200 Da (catalytic domain, dynamic light scattering) [Vibrio cholerae]; 28400 Da (catalytic domain, gel filtration) [Haemophilus influenzae]; 28700 Da (catalytic domain, dynamic light scattering) [Haemophilus influenzae]; 28700 Da (catalytic domain, gel filtration) [Vibrio cholerae]; 82600 Da (wild-type enzyme, gel filtration) [Haemophilus influenzae]; 83200 Da (wild-type enzyme, dynamic light scattering) [Haemophilus influenzae]
pH optimum: 7.5 (assay at) [Haemophilus influenzae, Vibrio cholerae]
Temperature optimum: 25 °C (assay at) [Haemophilus influenzae, Vibrio cholerae]
Crystal structure: purified recombinant enzyme, apoform and Zn2+-bound enzyme, using 400 nl of a precipitant solution containing 20% v/v 1,4-butanediol, 0.1 M sodium acetate, pH 4.5, and 400 nl of 19 mg/ml protein in crystallization buffer, with or without 1 mM ZnCl2, within 14 days, X-ray diffraction structure determination and analysis at 1.65 A resolution [Vibrio cholerae]; purified recombinant wild-type and mutant G172D enzymes, apoform and Zn2+-bound enzyme, using 400 nl of a precipitant solution containing 0.2 M ammonium acetate, 0.1 M Bis-Tris, pH 5.5, 25% w/v PEG 3350, and 400 nl of 15 mg/ml of protein in crystallization buffer, with or without 1 mM ZnCl2, within 14 days, X-ray diffraction structure determination and analysis at 1.84 A resolution [Haemophilus influenzae]
Cloning: gene dapE, recombinant expression of N-terminally His6-tagged enzyme, containing a TEV protease recognition site followed by the DapE catalytic domain, in an Escherichia coli strain BL21(DE3) derivative that harbors the pMAGIC plasmid encoding one rare Escherichia coli Arg tRNA (covering codons AGG/AGA) [Vibrio cholerae]; gene dapE, recombinant expression of N-terminally His6-tagged wild-type and mutant enzymes, containing a TEV protease recognition site followed by the DapE catalytic domain, in an Escherichia coli strain BL21(DE3) derivative that harbors the pMAGIC plasmid encoding one rare Escherichia coli Arg tRNA (covering codons AGG/AGA) [Haemophilus influenzae]
Purification: recombinant N-terminally His6-tagged enzyme from Escherichia coli strain BL21(DE3)/pMAGIC by nickel affinity chromatography and gel filtration [Vibrio cholerae]; recombinant N-terminally His6-tagged wild-type and mutant enzymes from Escherichia coli strain BL21(DE3)/pMAGIC by nickel affinity chromatography and gel filtration [Haemophilus influenzae]
Names used: DapE [Haemophilus influenzae, Vibrio cholerae]; N-succinyl-L,L-diaminopimelic acid desuccinylase [Haemophilus influenzae, Vibrio cholerae]

McGregor, W.C.; Gillner, D.M.; Swierczek, S.I.; Liu, D.; Holz, R.C. Identification of a histidine metal ligand in the argE-encoded N-acetyl-L-ornithine deacetylase from Escherichia coli (2013), SpringerPlus, 2, 482.
Organisms: Haemophilus influenzae
Protein: gene dapE
Natural substrates and products: N-succinyl-LL-2,6-diaminoheptanedioate + H2O -> succinate + LL-2,6-diaminoheptanedioate
Metals and ions: Zn2+ (required, the enzyme binds two Zn(II) ions in non-interactive binding sites with Kd values for the first Zn(II) binding event of 0.0044 mM, whereas the observed Kd values for the second metal binding event in DapE is 0.0136 mM)
Function: DapE residues H355 and H80 are active site ligands, divalent metal binding properties of co-catalytic metallohydrolase active site, overview. Three-dimensional homological structure molecular modeling of N-acetyl-L-ornithine deacetylase, EC 3.5.1.16, from Escherichia coli, using the X-ray crystal structure of the DapE from Haemophilus influenzae, PDB ID 3IC1, as template
pH optimum: 7.5 (assay at)
Temperature optimum: 25 °C (assay at)
Crystal structure: crystal structure, PDB ID 3IC1, analysis, comparison with the structure of N-acetyl-L-ornithine deacetylase, EC 3.5.1.16, overview
Cloning: gene dapE, sequence comparison
Names used: DapE; N-succinyl-L,L-diaminopimelic acid desuccinylase

Starus, A.; Nocek, B.; Bennett, B.; Larrabee, J.A.; Shaw, D.L.; Sae-Lee, W.; Russo, M.T.; Gillner, D.M.; Makowska-Grzyska, M.; Joachimiak, A.; Holz, R.C. Inhibition of the dapE-encoded N-succinyl-L,L-diaminopimelic acid desuccinylase from Neisseria meningitidis by L-captopril (2015), Biochemistry, 54, 4834-4844 .
Organisms: Neisseria meningitidis, Neisseria meningitidis MC58
Protein: dapE (Q9JYL2) [Neisseria meningitidis, Neisseria meningitidis MC58]
Substrates and products: N-succinyl-LL-2,6-diaminoheptanedioate + H2O -> succinate + LL-2,6-diaminoheptanedioate [Neisseria meningitidis, Neisseria meningitidis MC58]
Metals and ions: Co2+ (EPR and MCD data indicate that the two Co(II) ions in DapE are antiferromagnetically coupled) [Neisseria meningitidis]
Inhibitors (-): L-captopril (competitive inhibitor) [Neisseria meningitidis]
Ki: 0.0028 mM for L-captopril (25°C, pH 7.5) [Neisseria meningitidis]
Crystal structure: sitting-drop vapor-diffusion method at 16°C, three-dimensional X-ray crystal structure of the enzyme in complex with L-captopril at 1.8 A resolution [Neisseria meningitidis]
Cloning: expression in Escherichia coli BL21(DE3) [Neisseria meningitidis]
Names used: DapE [Neisseria meningitidis]